fa tot

Organism: Plasmodium falciparum 3D7
Source: Malaria Parasite Metabolic Pathways (MPMP)

Roles in the map and the genes that fill them:
- PF3D7_1343000: phosphoethanolamine N-methyltransferase
